APLN (apelin)
Signalling relations curated in SPIKE. Organism: Homo sapiens.

Interacts with: APLNR (IP) [PMID 16189514]